MNXR154244: Acyl CoA dehydrogenase cis tetradec 7 enoyl CoA

Reaction: Trans cis tetradeca 2 7 dienoyl CoA + FADH2 = FAD + a tetradecenoyl-CoA (n-C14:1CoA)
Not balanced or not checked.
Compounds:
- Trans cis tetradeca 2 7 dienoyl CoA (MNXM1094269; biggM:tde2coa)
- FADH2 (MNXM1105762; chebi:58307), C27H33N9O15P2, charge -2, SMILES CC1=CC2=C(C=C1C)N(C[C@H](O)[C@H](O)[C@H](O)COP(=O)([O-])OP(=O)([O-])OC[C@H]1O[C@@H](N3C=NC4=C3N=CN=C4N)[C@H](O)[C@@H]1O)C1=C(N2)C(=O)NC(=O)N1
- FAD (MNXM1364149; chebi:57692), C27H33N9O15P2, charge 0, SMILES CC1=CC2=C(C=C1C)N(C[C@H](O)[C@H](O)[C@H](O)COP(=O)(O)OP(=O)(O)OC[C@H]1O[C@@H](N3C=NC4=C3N=CN=C4N)[C@H](O)[C@@H]1O)C1=NC(=O)NC(=O)C1=N2
- a tetradecenoyl-CoA (n-C14:1CoA) (MNXM2290; metacycM:CPD0-2228), C35H56N7O17P3S, charge -4, SMILES CCCCCCC=CCCCCCC(=O)SCCNC(=O)CCNC(=O)[C@H](O)C(C)(C)COP(=O)([O-])OP(=O)([O-])OC[C@H]1O[C@@H](N2C=NC3=C2N=CN=C3N)[C@H](O)[C@@H]1OP(=O)([O-])[O-]

The same reaction in each source database:
- BiGG ACOAD24f (Acyl CoA dehydrogenase cis tetradec 7 enoyl CoA): Flavin adenine dinucleotide reduced + Trans cis tetradeca 2 7 dienoyl CoA = Flavin adenine dinucleotide oxidized + Tetradecenoyl-CoA (n-C14:1CoA)
